Renal hypoxia–HIF–PHD–EPO signaling in transition metal nephrotoxicity: friend or foe?
Renal hypoxia–HIF–PHD–EPO signaling in transition metal nephrotoxicity: friend or foe?. Frank Thévenod, et al. Arch Toxicol. 2022;96(6):1573-1607. PMC9095554, F1

Possible targets of transition metals (TMs) on the HPHE signaling pathway. TMs may enter renal cells via transporters and channels for essential metal ions, such as Fe2+. One of these transporters is the divalent metal transporter-1 (DMT-1). TMs may compete with Fe2+ and thereby prevent entry of Fe2+ via DMT-1, resulting in depletion of intracellular iron needed as a cofactor for PHDs (1). TMs contribute to augmented generation of free radicals, either by interfering with reactive oxygen species (ROS) scavenging mechanisms (2), by their own redox activity (3), or by disrupting the mitochondrial electron transport chain (4). Increased ROS inhibit PHDs by oxidizing PHD bound Fe2+ to Fe3+. TMs may activate HIFs by substituting for Fe2+ in PHDs and inactivation of the enzyme (5). TMs may deplete intracellular ascorbate (AA) and consequent oxidation of Fe2+ to Fe3+ in the catalytic center of PHDs (6). TMs may stabilize HIF by occupying the VHL-binding domain thereby inhibiting the interaction between VHL protein and hydroxylated HIFs (7). For further details, please refer to the text
